# Polyphosphate kinase (gene PPK, UniProt Q9ZM10, HMDBP14035); also called ATP-polyphosphate phosphotransferase, Polyphosphoric acid kinase

Organism: Helicobacter pylori J99
EC: 2.7.4.1
Specific function: Catalyzes the reversible transfer of the terminal phosphate of ATP to form a long-chain polyphosphate (polyP).
Domains: PP_kinase (PF02503), PP_kinase_C (PF13090), PP_kinase_C_1 (PF17941), PP_kinase_N (PF13089)

## Associated metabolites
Phosphohistidine

## Pathways
Oxidative phosphorylation (map00190); RNA degradation (map03018)

## Gene Ontology
Biological process: polyphosphate biosynthetic process
Cellular component: polyphosphate kinase complex
Molecular function: metal ion binding; ATP binding; polyphosphate kinase activity

## References
PMID 9923682